Curated model of A. baumannii ATCC 19606 (BioModels MODEL2406250005): Reactions with no subsystem (part 4 of 9)
Organism: Acinetobacter baumannii ATCC 19606 = CIP 70.34 = JCM 6841
1203 reactions and 804 genes.

- H+ + 5'-Phosphoribosyl-4-carboxy-5-aminoimidazole => CO2 + AIR in the cytosol_0. 1-(5-Phospho-D-ribosyl)-5-amino-4-imidazolecarboxylate carboxy-lyase (EC 4.1.1.21), encoded by HMPREF0010_03664 or HMPREF0010_03665.
- H2O + NAD + AIR => NADH + 2 Formate + 4 H+ + 4-Amino-5-phosphomethyl-2-methylpyrimidine in the cytosol_0. 4-amino-2-methyl-5-phosphomethylpyrimidine synthetase, encoded by HMPREF0010_01976.
- H2O + Formamidopyrimidine nucleoside triphosphate <=> Formate + H+ + 2,5-Diaminopyrimidine nucleoside triphosphate in the cytosol_0. Formamidopyrimidine nucleoside triphosphate 7,8-8,9-dihydrolase (EC 3.5.4.16), encoded by HMPREF0010_02319.
- H2O + N-Formylkynurenine <=> Formate + H+ + L-Kynurenine in the cytosol_0. N-Formyl-L-kynurenine amidohydrolase (EC 3.5.1.9), encoded by HMPREF0010_00370.
- NAD + Formate => NADH + CO2 in the cytosol_0. Formate:NAD+ oxidoreductase (EC 1.17.1.9, 1.2.1.2), encoded by HMPREF0010_02090 or HMPREF0010_02092.
- 2,5-Diaminopyrimidine nucleoside triphosphate <=> 2,5-Diamino-6-(5'-triphosphoryl-3',4'-trihydroxy-2'-oxopentyl)- amino-4-oxopyrimidine in the cytosol_0. GTP 7,8-8,9-dihydrolase (EC 3.5.4.16), encoded by HMPREF0010_02319.
- 2,5-Diamino-6-(5'-triphosphoryl-3',4'-trihydroxy-2'-oxopentyl)- amino-4-oxopyrimidine => H2O + 7,8-Dihydroneopterin 3'-triphosphate in the cytosol_0. 2-Amino-4-hydroxy-6-(erythro-1,2,3-trihydroxypropyl) (EC 3.5.4.16), encoded by HMPREF0010_02319.
- 3 H2O + 7,8-Dihydroneopterin 3'-triphosphate => 3 Phosphate + 3 H+ + Dihydroneopterin in the cytosol_0. 2-Amino-4-hydroxy-6-(erythro-1,2,3-trihydroxypropyl) (EC 3.1.3.1), encoded by HMPREF0010_01764.
- Dihydroneopterin <=> Glycolaldehyde + 6-hydroxymethyl dihydropterin in the cytosol_0. 2-Amino-4-hydroxy-6-(D-erythro-1,2,3-trihydroxypropyl)-7,8- (EC 4.1.2.25), encoded by HMPREF0010_00198.
- ABEE + 6-hydroxymethyl dihydropterin <=> H2O + Dihydropteroate in the cytosol_0. 2-Amino-4-hydroxy-6-hydroxymethyl-7,8-dihydropteridine:4- (EC 2.5.1.15), encoded by HMPREF0010_02054.
- ATP + 6-hydroxymethyl dihydropterin <=> AMP + 2-Amino-4-hydroxy-6-hydroxymethyl-7-8-dihydropteridinediphosphate in the cytosol_0. ATP:2-amino-4-hydroxy-6-hydroxymethyl-7,8-dihydropteridine (EC 2.7.6.3), encoded by HMPREF0010_00199 or HMPREF0010_01670.
- ABEE + 2-Amino-4-hydroxy-6-hydroxymethyl-7-8-dihydropteridinediphosphate => PPi + Dihydropteroate in the cytosol_0. 2-Amino-4-hydroxy-6-hydroxymethyl-7,8-dihydropteridine- (EC 2.5.1.15), encoded by HMPREF0010_02054.
- H2O + 7,8-Dihydroneopterin 3'-triphosphate => PPi + Dihydroneopterin phosphate in the cytosol_0. Dihydroneopterin triphosphate pyrophosphatase (EC 3.6.1.-, 3.6.1.67), encoded by HMPREF0010_02611.
- ATP + Toxopyrimidine <=> ADP + 4-Amino-5-phosphomethyl-2-methylpyrimidine in the cytosol_0. ATP:4-amino-5-hydroxymethyl-2-methylpyrimidine 5-phosphotransferase (EC 2.7.1.49), encoded by HMPREF0010_01323.
- ATP + 4-Amino-5-phosphomethyl-2-methylpyrimidine <=> ADP + 4-Amino-2-methyl-5-diphosphomethylpyrimidine in the cytosol_0. ATP:4-amino-2-methyl-5-phosphomethylpyrimidine phosphotransferase (EC 2.7.4.7), encoded by HMPREF0010_01323.
- H+ + 4-Methyl-5--2-phosphoethyl-thiazole + 4-Amino-2-methyl-5-diphosphomethylpyrimidine <=> PPi + Thiamine phosphate in the cytosol_0. 2-Methyl-4-amino-5-hydroxymethylpyrimidine-diphosphate:4-methyl-5- (EC 2.5.1.3), encoded by HMPREF0010_02238.
- ATP + Thiamine phosphate <=> ADP + TPP in the cytosol_0. ATP:thiamin-phosphate phosphotransferase (EC 2.7.4.16), encoded by HMPREF0010_03442.
- H2O + TPP => Phosphate + H+ + Thiamine phosphate in the cytosol_0. thiamin pyrophosphatase (EC 3.6.1.15), encoded by HMPREF0010_02266.
- H2O + 4-Amino-2-methyl-5-diphosphomethylpyrimidine => Phosphate + H+ + 4-Amino-5-phosphomethyl-2-methylpyrimidine in the cytosol_0. 2-Methyl-4-amino-5-hydroxymethylpyrimidine diphosphatase, encoded by HMPREF0010_02266.
- 10-Formyltetrahydrofolate + GAR <=> H+ + Tetrahydrofolate + N-Formyl-GAR in the cytosol_0. 10-Formyltetrahydrofolate:5'-phosphoribosylglycinamide (EC 2.1.2.2), encoded by HMPREF0010_02130.
- 0.188 NADH + 0.168 NADPH + 0.163 CoA + 0.159 FAD + 0.274 FMN + 0.281 Tetrahydrofolate + 0.739 Pyridoxol + 0.405 mql7 => CAV in the cytosol_0. Cofactors and Vitamines Biosynthesis, no gene assigned.
- PPi + Nicotinate ribonucleotide <=> H+ + PRPP + Niacin in the cytosol_0. Nicotinate D-ribonucleotide:pyrophosphate phosphoribosyltransferase (EC 2.4.2.11), encoded by HMPREF0010_03453.
- ATP + PRPP => PPi + Phosphoribosyl-ATP in the cytosol_0. 1-(5-Phospho-D-ribosyl)-ATP:pyrophosphate phosphoribosyl-transferase (EC 2.4.2.17), encoded by HMPREF0010_01189 or (Unknown93 and HMPREF0010_03142).
- H2O + Phosphoribosyl-ATP => PPi + Phosphoribosyl-AMP in the cytosol_0. Phosphoribosyl-ATP pyrophosphohydrolase (EC 3.6.1.31), encoded by HMPREF0010_031640 and HMPREF0010_031640.
- H2O + Phosphoribosyl-AMP <=> phosphoribosylformiminoaicar-phosphate in the cytosol_0. 1-(5-phospho-D-ribosyl)-AMP 1,6-hydrolase (EC 3.5.4.19), encoded by HMPREF0010_031640 and HMPREF0010_031640.
- phosphoribosylformiminoaicar-phosphate <=> phosphoribulosylformimino-AICAR-phosphate in the cytosol_0. N-(5'-Phospho-D-ribosylformimino)-5-amino-1- (EC 5.3.1.16), encoded by HMPREF0010_036660.
- L-Glutamine + phosphoribulosylformimino-AICAR-phosphate => L-Glutamate + H+ + D-erythro-imidazol-glycerol-phosphate + AICAR in the cytosol_0. Imidazole-glycerol-3-phosphate synthase (EC 2.4.2.-, 4.1.3.-, 4.3.2.10), encoded by HMPREF0010_02470 and HMPREF0010_036663.
- D-erythro-imidazol-glycerol-phosphate => H2O + imidazole acetol-phosphate in the cytosol_0. D-erythro-1-(Imidazol-4-yl)glycerol 3-phosphate hydro-lyase (EC 4.2.1.19), encoded by HMPREF0010_036664.
- PRPP + Orotate => PPi + Orotidylic acid in the cytosol_0. Orotidine-5'-phosphate:pyrophosphate phosphoribosyltransferase (EC 2.4.2.10), encoded by HMPREF0010_03492.
- H+ + Orotidylic acid => CO2 + UMP in the cytosol_0. Orotidine-5'-phosphate carboxy-lyase (EC 4.1.1.23), encoded by HMPREF0010_00783.
- Anthranilate + PRPP => PPi + N-5-phosphoribosyl-anthranilate in the cytosol_0. N-(5-Phospho-D-ribosyl)anthranilate:pyrophosphate (EC 2.4.2.18), encoded by HMPREF0010_02324.
- N-5-phosphoribosyl-anthranilate <=> 1-(2-carboxyphenylamino)-1-deoxyribulose 5-phosphate in the cytosol_0. N-(5-Phospho-beta-D-ribosyl)anthranilate ketol-isomerase (EC 5.3.1.24), encoded by HMPREF0010_02748.
- H+ + 1-(2-carboxyphenylamino)-1-deoxyribulose 5-phosphate => H2O + CO2 + Indoleglycerol phosphate in the cytosol_0. 1-(2-Carboxyphenylamino)-1-deoxy-D-ribulose-5-phosphate (EC 4.1.1.48), encoded by HMPREF0010_02323.
- Indoleglycerol phosphate <=> Glyceraldehyde3-phosphate + indol in the cytosol_0. (1S,2R)-1-C-(indol-3-yl)glycerol 3-phosphate (EC 4.1.2.8, 4.2.1.20), encoded by HMPREF0010_02754 and HMPREF0010_02749.
- Glyceraldehyde3-phosphate + Sedoheptulose7-phosphate <=> D-fructose-6-phosphate + D-Erythrose4-phosphate in the cytosol_0. Sedoheptulose-7-phosphate:D-glyceraldehyde-3-phosphate (EC 2.2.1.2), encoded by HMPREF0010_00284.
- D-glucose-6-phosphate <=> D-fructose-6-phosphate in the cytosol_0. D-Glucose-6-phosphate ketol-isomerase (EC 5.3.1.9), encoded by HMPREF0010_03273.
- beta-D-Glucose 6-phosphate <=> D-fructose-6-phosphate in the cytosol_0. beta-D-Glucose 6-phosphate ketol-isomerase (EC 5.3.1.9), encoded by HMPREF0010_03273.
- D-fructose-6-phosphate + Glyceraldehyde3-phosphate <=> D-Xylulose5-phosphate + D-Erythrose4-phosphate in the cytosol_0. D-Fructose 6-phosphate:D-glyceraldehyde-3-phosphate glycolaldehyde (EC 2.2.1.1), encoded by HMPREF0010_00839 or HMPREF0010_01505 or HMPREF0010_01504.
- D-Ribulose5-phosphate <=> D-Xylulose5-phosphate in the cytosol_0. D-Ribulose-5-phosphate 3-epimerase (EC 5.1.3.1), encoded by HMPREF0010_01207.
- H2O + NAD + D-Erythrose4-phosphate => NADH + 2 H+ + 4-Phosphoerythronate in the cytosol_0. D-erythrose 4-phosphate:NAD+ oxidoreductase (EC 1.2.1.72), encoded by HMPREF0010_03140.
- NAD + 4-Phosphoerythronate <=> NADH + H+ + 2-Oxo-3-hydroxy-4-phosphobutanoate in the cytosol_0. 4-phospho-D-erythronate:NAD+ 2-oxidoreductase (EC 1.1.1.290), encoded by HMPREF0010_02094.
- H2O + D-fructose-6-phosphate => Phosphate + H+ + D-Fructose in the cytosol_0. D-fructose 6-phosphate phosphatase, encoded by HMPREF0010_01208.
- NAD + Phosphate + Glyceraldehyde3-phosphate <=> NADH + 1,3-Bisphospho-D-glycerate in the cytosol_0. D-Glyceraldehyde-3-phosphate:NAD+ oxidoreductase(phosphorylating) (EC 1.2.1.12, 1.2.1.59), encoded by HMPREF0010_03140.
- NADPH + 1,3-Bisphospho-D-glycerate => NADP + Phosphate + Glyceraldehyde3-phosphate in the cytosol_0. D-Glyceraldehyde-3-phosphate:NADP+ oxidoreductase(phosphorylating) (EC 1.2.1.13, 1.2.1.59), encoded by HMPREF0010_02202.
- ATP + H+ + 3-Phosphoglycerate <=> ADP + 1,3-Bisphospho-D-glycerate in the cytosol_0. ATP:3-phospho-D-glycerate 1-phosphotransferase (EC 2.7.2.3), encoded by HMPREF0010_00815.
- L-Serine + indol => H2O + L-Tryptophan in the cytosol_0. L-Serine hydro-lyase (adding indoleglycerol-phosphate) (EC 4.2.1.122, 4.2.1.20), encoded by HMPREF0010_02754 and HMPREF0010_02749.
- PRPP + XAN => PPi + XMP in the cytosol_0. XMP:pyrophosphate phosphoribosyltransferase (EC 2.4.2.22, 2.4.2.8), encoded by HMPREF0010_03677 or HMPREF0010_02674.
- H2O + NAD + IMP <=> NADH + H+ + XMP in the cytosol_0. IMP:NAD+ oxidoreductase (EC 1.1.1.205), encoded by HMPREF0010_00393 or HMPREF0010_03512.
- H2O + XMP => Phosphate + H+ + Xanthosine in the cytosol_0. Xanthosine 5'-phosphate phosphohydrolase (EC 3.1.3.5), encoded by HMPREF0010_00617.
- Phosphate + H+ + Xanthosine <=> XAN + Ribose 1-phosphate in the cytosol_0. Xanthosine:orthophosphate ribosyltransferase (EC 2.4.2.-, 2.4.2.1), encoded by HMPREF0010_03418.
- H2O + NAD + XAN => NADH + H+ + Urate in the cytosol_0. xanthine:NAD+ oxidoreductase (EC 1.1.1.204, 1.17.1.4), encoded by HMPREF0010_02320 and HMPREF0010_02321 and HMPREF0010_02320.
- H2O + NAD + HYXN <=> NADH + H+ + XAN in the cytosol_0. Xanthine:NAD+ oxidoreductase (EC 1.17.1.4), encoded by HMPREF0010_02320 or HMPREF0010_02321 or HMPREF0010_02320.
- Phosphate + H+ + Guanosine <=> Guanine + Ribose 1-phosphate in the cytosol_0. guanosine:orthophosphate ribosyltransferase (EC 2.4.2.1, 2.4.2.15), encoded by HMPREF0010_03418.
- H2O + H+ + Guanine => NH3 + XAN in the cytosol_0. Guanine aminohydrolase (EC 3.5.4.3), encoded by HMPREF0010_03675.
- Phosphate + Nicotinate D-ribonucleoside <=> Niacin + Ribose 1-phosphate in the cytosol_0. Nicotinate D-ribonucleoside:orthophosphate ribosyltransferase (EC 2.4.2.1), encoded by HMPREF0010_03418.
- Nicotinate ribonucleotide + Dimethylbenzimidazole <=> H+ + Niacin + alpha-Ribazole 5'-phosphate in the cytosol_0. Nicotinate-nucleotide:dimethylbenzimidazole (EC 2.4.2.21), encoded by HMPREF0010_00718.
- H2O + alpha-Ribazole 5'-phosphate => Phosphate + H+ + alpha-Ribazole in the cytosol_0. alpha-ribazole 5-phosphate phosphatase (EC 3.1.3.73), encoded by HMPREF0010_00717.
- alpha-Ribazole + Adenosylcobinamide-GDP => GMP + Calomide in the cytosol_0. Adenosylcobalamin 5'-phosphate synthase (EC 2.7.8.26), encoded by HMPREF0010_00715.
- H2O + GMP => Phosphate + H+ + Guanosine in the cytosol_0. Guanosine 5'-monophosphate phosphohydrolase (EC 3.1.3.5), encoded by HMPREF0010_00617.
- Phosphate + H+ + Inosine <=> HYXN + Ribose 1-phosphate in the cytosol_0. inosine:orthophosphate ribosyltransferase (EC 2.4.2.1, 2.4.2.15), encoded by HMPREF0010_03418.
- Phosphate + N-Ribosylnicotinamide <=> Nicotinamide + Ribose 1-phosphate in the cytosol_0. N-Ribosylnicotinamide:orthophosphate ribosyltransferase (EC 2.4.2.1), encoded by HMPREF0010_03418.
- H2O + Nicotinamide => NH3 + Niacin in the cytosol_0. Nicotinamide amidohydrolase (EC 3.5.1.19, 3.5.1.4), encoded by HMPREF0010_03415.
- H2O + ATP + L-Glutamine + XMP => PPi + AMP + L-Glutamate + H+ + GMP in the cytosol_0. GMP synthase (EC 6.3.5.2), encoded by HMPREF0010_03207.
- ribose-5-phosphate <=> D-Ribulose5-phosphate in the cytosol_0. D-Ribose-5-phosphate ketol-isomerase (EC 5.3.1.6), encoded by HMPREF0010_00415.
- D-Arabinose5-phosphate <=> D-Ribulose5-phosphate in the cytosol_0. D-Arabinose-5-phosphate ketol-isomerase (EC 5.3.1.13), encoded by HMPREF0010_03553.
- D-Ribulose5-phosphate => Formate + H+ + 3-4-dihydroxy-2-butanone4-phosphate in the cytosol_0. 3,4-Dihydroxy-2-butanone 4-phosphate synthase (EC 4.1.99.12), encoded by (HMPREF0010_03445 or HMPREF0010_02599) and (HMPREF0010_03445 or HMPREF0010_01325).
- 4--1-D-Ribitylamino-5-aminouracil + 3-4-dihydroxy-2-butanone4-phosphate <=> 2 H2O + Phosphate + H+ + 6-7-Dimethyl-8--1-D-ribityllumazine in the cytosol_0. 6,7-Dimethyl-8-(1-D-ribityl)lumazine:6,7-dimethyl-8-(1-D-ribityl) (EC 2.5.1.78), encoded by HMPREF0010_03444.
- 2 6-7-Dimethyl-8--1-D-ribityllumazine => Riboflavin + 4--1-D-Ribitylamino-5-aminouracil in the cytosol_0. 6,7-Dimethyl-8-(1-D-ribityl)lumazine:6,7-dimethyl-8-(1-D-ribityl) (EC 2.5.1.9), encoded by HMPREF0010_02002.
- ATP + Riboflavin <=> ADP + FMN in the cytosol_0. ATP:riboflavin 5'-phosphotransferase (EC 2.7.1.26), encoded by HMPREF0010_03366 and HMPREF0010_03366.
- ATP + FMN => PPi + FAD in the cytosol_0. ATP:FMN adenylyltransferase (EC 2.7.7.2), encoded by HMPREF0010_03366 and HMPREF0010_03366.
- NADH + FMN + H+ => NAD + FMNH2 in the cytosol_0. FMN reductase (EC 1.5.1.-, 1.5.1.29, 1.5.1.39), encoded by HMPREF0010_03529 or HMPREF0010_00627.
- O2 + FMNH2 + Sulfoacetate => H2O + Glyoxalate + FMN + Sulfite in the cytosol_0. FMNH2-dependent monooxygenase (sulfoacetate), encoded by HMPREF0010_03360.
- NADPH + FMN + H+ => NADP + FMNH2 in the cytosol_0. FMN reductase (EC 1.5.1.-, 1.5.1.29, 1.5.1.38), encoded by HMPREF0010_00627 or HMPREF0010_03529 or (HMPREF0010_02776 and HMPREF0010_02820).
- O2 + Taurine + FMNH2 => H2O + FMN + Sulfite + Aminoacetaldehyde in the cytosol_0. FMN-dependent monooxygenase (taurine) (EC 1.14.14.5), encoded by HMPREF0010_03360.
- H2O + NAD + Aminoacetaldehyde => NADH + Glycine + 2 H+ in the cytosol_0. aldehyde dehydrogenase (aminoacetaldehyde, NAD), encoded by HMPREF0010_0275909 or HMPREF0010_02252 or HMPREF0010_01051 or HMPREF0010_00239 or HMPREF0010_01491.
- H2O + Gly-Phe <=> Glycine + L-Phenylalanine in the cytosol_0. Gly-Phe aminopeptidase (EC 3.4.11.2), encoded by HMPREF0010_00057 or HMPREF0010_02326 or HMPREF0010_00248 or HMPREF0010_02353 or HMPREF0010_00388 or HMPREF0010_01998.
- H2O + Gly-Tyr <=> Glycine + L-Tyrosine in the cytosol_0. Gly-Try aminopeptidase (EC 3.4.11.2), encoded by HMPREF0010_00057 or HMPREF0010_02326 or HMPREF0010_00248 or HMPREF0010_02353 or HMPREF0010_00388 or HMPREF0010_01998.
- H2O + Gly-Met <=> Glycine + L-Methionine in the cytosol_0. aminopeptidase (EC 3.4.13.18), encoded by HMPREF0010_00057 or HMPREF0010_02326 or HMPREF0010_00248 or HMPREF0010_02353 or HMPREF0010_00388 or HMPREF0010_01998.
- H2O + L-Methionine + trdox <=> L-Methionine S-oxide + trdrd in the cytosol_0. L-methionine:oxidized-thioredoxin S-oxidoreductase (EC 1.8.4.13, 1.8.4.14), encoded by HMPREF0010_0275903.
- H2S2O3 + O-Acetyl-L-serine + trdrd => Acetate + Sulfite + L-Cysteine + trdox in the cytosol_0. cysteine synthase (Thiosulfate) (EC 2.5.1.47, 2.5.1.49), encoded by HMPREF0010_02037.
- CTP + L-Cysteine + 4-phosphopantothenate => PPi + CMP + (R)-4'-Phosphopantothenoyl-L-cysteine in the cytosol_0. phosphopantothenate-cysteine ligase (EC 6.3.2.5), encoded by HMPREF0010_02706.
- H+ + (R)-4'-Phosphopantothenoyl-L-cysteine => CO2 + Phosphopantetheine in the cytosol_0. N-[(R)-4'-Phosphopantothenoyl]-L-cysteine carboxy-lyase (EC 4.1.1.36), encoded by HMPREF0010_02706 and HMPREF0010_02706.
- ATP + Phosphopantetheine <=> PPi + Dephospho-CoA in the cytosol_0. ATP:pantetheine-4'-phosphate adenylyltransferase (EC 2.7.7.3), encoded by HMPREF0010_01342.
- ATP + Dephospho-CoA => ADP + CoA in the cytosol_0. ATP:dephospho-CoA 3'-phosphotransferase (EC 2.7.1.24), encoded by HMPREF0010_01909.
- ATP + Dephospho-CoA => Adenine + 2'-(5''-triphosphoribosyl)-3'-dephospho-CoA in the cytosol_0. triphosphoribosyl-dephospho-CoA synthase (EC 2.4.2.52, 2.7.8.25), encoded by HMPREF0010_00954.
- H2O + L-Cysteine => NH3 + Pyruvate + H2S in the cytosol_0. L-Cysteine L-homocysteine-lyase (deaminating) (EC 4.1.99.1, 4.4.1.1, 4.4.1.28), encoded by HMPREF0010_02624.
- H2S + O-Acetyl-L-homoserine => Acetate + H+ + Homocysteine in the cytosol_0. O-Acetyl-L-homoserine acetate-lyase (adding methanethiol) (EC 2.5.1.49, 4.2.99.10), encoded by HMPREF0010_00689 or HMPREF0010_036673.
- H2O + S-Adenosyl-homocysteine <=> Homocysteine + Adenosine in the cytosol_0. S-Adenosyl-L-homocysteine hydrolase (EC 3.3.1.1), encoded by HMPREF0010_02344.
- S-Adenosyl-L-methionine + Homocysteine => S-Adenosyl-homocysteine + L-Methionine + H+ in the cytosol_0. S-Adenosyl-L-methionine:L-homocysteine S-methyltransferase (EC 2.1.1.10), encoded by HMPREF0010_01457.
- S-Adenosyl-L-methionine + 2-Octaprenyl-3-methyl-5-hydroxy-6-methoxy-1,4-benzoquinone <=> S-Adenosyl-homocysteine + Ubiquinone-8 in the cytosol_0. 3-demethylubiquinone-9 3-o-methyltransferase (EC 2.1.1.64), encoded by HMPREF0010_03352.
- 2 S-Adenosyl-L-methionine + UroporphyrinogenIII <=> 2 S-Adenosyl-homocysteine + 2 H+ + Precorrin 2 in the cytosol_0. S-Adenosyl-L-methionine:uroporphyrin-III C-methyltransferase (EC 2.1.1.107), encoded by HMPREF0010_02891.
- NAD + Precorrin 2 <=> NADH + H+ + Sirohydrochlorin in the cytosol_0. S-Adenosyl-L-methionine:uroporphyrin-III C-methyltransferase (EC 1.3.1.76), encoded by HMPREF0010_02891 or HMPREF0010_02891.
- 2 H+ + Siroheme <=> Sirohydrochlorin + Fe2+ in the cytosol_0. S-Adenosyl-L-methionine:uroporphyrin-III C-methyltransferase (EC 4.99.1.4), encoded by HMPREF0010_02891.
- Protoporphyrin + Fe2+ <=> Heme + 2 H+ in the cytosol_0. Protoporphyrin ferro-lyase (EC 4.99.1.1), encoded by HMPREF0010_0275977.
- H2O + Heme + Farnesyldiphosphate <=> PPi + hemeO in the cytosol_0. Heme O synthase (EC 2.5.1.-), encoded by HMPREF0010_00171.
- H2O + H+ + Adenosine => NH3 + Inosine in the cytosol_0. Adenosine aminohydrolase (EC 3.5.4.4), encoded by HMPREF0010_01217 or HMPREF0010_03071.
- H2S + O-Succinyl-L-homoserine => Succinate + H+ + Homocysteine in the cytosol_0. O-Succinyl-L-homoserine succinate-lyase (adding cysteine) (EC 2.5.1.-, 2.5.1.48), encoded by HMPREF0010_00689 or HMPREF0010_036673.
- ATP + L-Cysteine + 4-phosphopantothenate => PPi + AMP + (R)-4'-Phosphopantothenoyl-L-cysteine in the cytosol_0. 4 Phosphopantothenate L cysteine ligase (EC 6.3.2.5, 6.3.2.51), encoded by HMPREF0010_02706.
- NADPH + H+ + trdox <=> NADP + trdrd in the cytosol_0. TRDR (EC 1.6.4.5, 1.8.1.9), encoded by HMPREF0010_01368.
- ADP + trdrd => H2O + dADP + trdox in the cytosol_0. Ribonucleotide reductase: ADP (EC 1.17.4.1), encoded by HMPREF0010_01246 or HMPREF0010_01248.
- H2O + trdox + Peptide-L-methionine <=> trdrd + Peptide-L-methionine (R)-S-oxide in the cytosol_0. peptide-methionine:thioredoxin-disulfide S-oxidoreductase (EC 1.8.4.12), encoded by HMPREF0010_00910.
- H2O2 + trdrd => 2 H2O + trdox in the cytosol_0. hydrogen peroxide reductase (thioredoxin) (EC 1.11.1.-), encoded by HMPREF0010_01647 or HMPREF0010_02694.
- 3-phosphoadenylylsulfate + trdrd => Adenosine 3-5-bisphosphate + Sulfite + trdox in the cytosol_0. adenosine 3',5'-bisphosphate,sulfite:oxidized-thioredoxin oxidoreductase (EC 1.8.4.8), encoded by HMPREF0010_02845 and HMPREF0010_02845.
- H2O + Adenosine 3-5-bisphosphate => Phosphate + AMP + H+ in the cytosol_0. Adenosine 3',5'-bisphosphate 3'(2')-phosphohydrolase (EC 3.1.3.7), encoded by HMPREF0010_00763.
- CDP + trdrd => H2O + dCDP + trdox in the cytosol_0. 2'-Deoxycytidine diphosphate:oxidized-thioredoxin 2'-oxidoreductase (EC 1.17.4.1), encoded by HMPREF0010_01246 or HMPREF0010_01248.
- ATP + dCDP <=> ADP + dCTP in the cytosol_0. ATP:nucleoside-diphosphate phosphatransferase (EC 2.7.4.6), encoded by HMPREF0010_01731.
- H2O + H+ + dCTP => NH3 + dUTP in the cytosol_0. dCTP aminohydrolase (EC 3.5.4.13), encoded by HMPREF0010_01287.
- ATP + dUDP <=> ADP + dUTP in the cytosol_0. ATP:nucleoside-diphosphate phosphatransferase (EC 2.7.4.6), encoded by HMPREF0010_01731.
- H2O + dUTP => PPi + dUMP in the cytosol_0. dUTP nucleotidohydrolase (EC 3.6.1.19, 3.6.1.23), encoded by HMPREF0010_01380.
- H2O + dUMP => Phosphate + H+ + Deoxyuridine in the cytosol_0. 5'-nucleotidase (dUMP) (EC 3.1.3.5), encoded by HMPREF0010_00617 or HMPREF0010_00574 or HMPREF0010_02271 or HMPREF0010_01157.
- Phosphate + H+ + Deoxyuridine <=> Uracil + deoxyribose-1-phosphate in the cytosol_0. deoxyuridine:orthophosphate 2-deoxy-D-ribosyltransferase (EC 2.4.2.1, 2.4.2.23, 2.4.2.3), encoded by HMPREF0010_03418.
- H2O + dCTP => PPi + dCMP in the cytosol_0. Nucleoside triphosphate pyrophosphorylase (dctp) (EC 3.6.1.12, 3.6.1.65, 3.6.1.9), encoded by HMPREF0010_01673.
- ATP + dCMP <=> ADP + dCDP in the cytosol_0. ATP:CMP phosphotransferase (EC 2.7.4.14, 2.7.4.25), encoded by HMPREF0010_00787.
- H2O + dCMP => Phosphate + H+ + Deoxycytidine in the cytosol_0. 2'-Deoxycytidine 5'-monophosphate phosphohydrolase (EC 3.1.3.-, 3.1.3.5), encoded by HMPREF0010_00617.
- 4.4 ATP + 0.987 dATP + 0.631 dGTP + 0.631 dCTP + 0.987 TTP => 4.4 ADP + 4.4 Phosphate + 3.237 PPi + DNA in the cytosol_0. DNA synthesis, no gene assigned.
- GDP + trdrd => H2O + dGDP + trdox in the cytosol_0. Ribonucleotide reductase: GDP (EC 1.17.4.1), encoded by HMPREF0010_01246 or HMPREF0010_01248.
- ATP + dGMP <=> ADP + dGDP in the cytosol_0. ATP:(d)GMP phosphotransferase (EC 2.7.4.12, 2.7.4.8), encoded by HMPREF0010_02536.
- ATP + dGDP <=> ADP + dGTP in the cytosol_0. ATP:nucleoside-diphosphate phosphatransferase (EC 2.7.4.6), encoded by HMPREF0010_01731.
- H2O + dGTP => PPi + dGMP in the cytosol_0. Nucleoside triphosphate pyrophosphorylase (dgtp) (EC 3.6.1.-, 3.6.1.19), encoded by HMPREF0010_02611 or HMPREF0010_01673.
- H2O + dGMP <=> Phosphate + H+ + Deoxyguanosine in the cytosol_0. 5'-nucleotidase (EC 3.1.3.5), encoded by HMPREF0010_02271 or HMPREF0010_00617.
- H2O + dGTP => H+ + Deoxyguanosine + Triphosphate in the cytosol_0. Nucleoside triphosphate tripolyhydrolase (EC 3.1.5.1), encoded by HMPREF0010_02151.
- AMP + H+ + Triphosphate <=> ADP + PPi in the cytosol_0. adenylate kinase (Inorganic triphosphate), encoded by HMPREF0010_01560.
- H2O + Triphosphate => Phosphate + PPi in the cytosol_0. inorganic triphosphatase (EC 3.6.1.1, 3.6.1.25), encoded by HMPREF0010_01646 or HMPREF0010_02271.
- ATP + PPi <=> ADP + H+ + Triphosphate in the cytosol_0. polyphosphate kinase (EC 2.7.4.1), encoded by HMPREF0010_01526.
- APS + trdrd => AMP + Sulfite + trdox in the cytosol_0. APSPTi (EC 1.8.4.10), encoded by HMPREF0010_02845 and HMPREF0010_02845.
- UDP + trdrd => H2O + dUDP + trdox in the cytosol_0. 2'-Deoxyuridine 5'-diphosphate:oxidized-thioredoxin (EC 1.17.4.1), encoded by HMPREF0010_01246 or HMPREF0010_01248.
- O2 + L-Phenylalanine <=> H2O + CO2 + 2-Phenylacetamide in the cytosol_0. L-phenylalanine:oxygen oxidoreductase (decarboxylating) (EC 1.11.1.21, 1.11.1.7, 1.13.12.9), encoded by HMPREF0010_0275951.
- H2O + H+ + 2-Phenylacetamide <=> NH3 + PACT in the cytosol_0. 2-phenylacetamide amidohydrolase, encoded by HMPREF0010_00466.
- H2O + NAD + alpha-Tolualdehyde <=> NADH + H+ + PACT in the cytosol_0. Phenylacetaldehyde:NAD+ oxidoreductase (EC 1.2.1.39, 1.2.1.5), encoded by HMPREF0010_00478.
- ATP + CoA + PACT => PPi + AMP + Phenylacetyl-CoA in the cytosol_0. Phenylacetate:CoA ligase (EC 6.2.1.30), encoded by HMPREF0010_01076.
- NADPH + O2 + Phenylacetyl-CoA => H2O + NADP + Ring 1,2-epoxyphenylacetyl-CoA in the cytosol_0. ring 1,2-phenylacetyl-CoA epoxidase (NADPH), encoded by HMPREF0010_01085 and HMPREF0010_01084 and HMPREF0010_01083 and HMPREF0010_01082 and HMPREF0010_01081.
- Ring 1,2-epoxyphenylacetyl-CoA <=> 2-oxepin-2(3H)-ylideneacetyl-CoA in the cytosol_0. ring 1,2-epoxyphenylacetyl-CoA isomerase (oxepin-CoA forming), encoded by HMPREF0010_01079.
- 2-oxepin-2(3H)-ylideneacetyl-CoA + 2 H2O + NADP => 3-oxo-5,6-dehydrosuberyl-CoA + NADPH + 2 H+ in the cytosol_0. oxepin-CoA hydrolase/ 3-oxo-5,6-dehydrosuberyl-CoA semialdehyde dehydrogenase (NADP+), encoded by HMPREF0010_01086.
- 3-oxo-5,6-dehydrosuberyl-CoA + CoA => 2,3-dehydroadipyl-CoA + Acetyl-CoA in the cytosol_0. 3-oxo-5,6-dehydrosuberyl-CoA thiolase, encoded by HMPREF0010_01079 and HMPREF0010_01077.
- 2,3-dehydroadipyl-CoA + H2O + H+ <=> (3S)-3-Hydroxyadipyl-CoA in the cytosol_0. 2,3-dehydroadipyl-CoA hydratase (EC 4.2.1.17), encoded by HMPREF0010_01080.
- NAD + (3S)-3-Hydroxyadipyl-CoA <=> NADH + H+ + 3-Oxoadipyl-CoA in the cytosol_0. (S)-3-hydroxyacyl-CoA:NAD+ oxidoreductase (EC 1.1.1.157, 1.1.1.35), encoded by (HMPREF0010_01929 or HMPREF0010_01025 or HMPREF0010_02769 or HMPREF0010_01161) and HMPREF0010_02769.
- Acetyl-CoA + Carboxybiotin-carboxyl-carrier protein => Malonyl-CoA + Holo-[carboxylase] in the cytosol_0. Acetyl-CoA:carbon-dioxide ligase (ADP-forming) (EC 6.4.1.2), encoded by HMPREF0010_02755 and HMPREF0010_01645.
- ATP + H2CO3 + Holo-[carboxylase] <=> ADP + Phosphate + H+ + Carboxybiotin-carboxyl-carrier protein in the cytosol_0. biotin-carboxyl-carrier-protein:carbon-dioxide ligase (ADP-forming) (EC 6.3.4.14), encoded by (HMPREF0010_01149 or HMPREF0010_00309) and (HMPREF0010_01149 or HMPREF0010_00308) and Unknown116 and Unknown117.
- Acetyl-CoA + Propionyl-CoA <=> CoA + 2-Methylacetoacetyl-CoA in the cytosol_0. Propanoyl-CoA:acetyl-CoA C-acyltransferase (EC 2.3.1.16, 2.3.1.9), encoded by HMPREF0010_01930 or HMPREF0010_02770 or HMPREF0010_02780 or HMPREF0010_00646 or HMPREF0010_00287.
- NAD + 2-methyl-3-hydroxy-butyryl-CoA <=> NADH + H+ + 2-Methylacetoacetyl-CoA in the cytosol_0. (2S,3S)-3-hydroxy-2-methylbutanoyl-CoA:NAD+ oxidoreductase (EC 1.1.1.178, 1.1.1.35), encoded by (HMPREF0010_01929 or HMPREF0010_01025 or HMPREF0010_02769 or HMPREF0010_01161) and HMPREF0010_02769.
- Acetyl-CoA + Dihydrolipoamide <=> CoA + S-Acetyldihydrolipoamide in the cytosol_0. acetyl-CoA:enzyme N6-(dihydrolipoyl)lysine S-acetyltransferase (EC 2.3.1.12), encoded by HMPREF0010_00676 or HMPREF0010_03506.
- Acetyl-CoA + Butyryl-CoA <=> CoA + 3-Oxohexanoyl-CoA in the cytosol_0. Acetyl-CoA:acetyl-CoA C-acetyltransferase (EC 2.3.1.16, 2.3.1.9), encoded by HMPREF0010_01930 or HMPREF0010_02770 or HMPREF0010_02780 or HMPREF0010_00646 or HMPREF0010_00287 or HMPREF0010_01930 or HMPREF0010_02770 or HMPREF0010_02780 or HMPREF0010_01026 or HMPREF0010_00646 or HMPREF0010_00287 or HMPREF0010_00481 or HMPREF0010_00441.
- NAD + (S)-Hydroxyhexanoyl-CoA <=> NADH + H+ + 3-Oxohexanoyl-CoA in the cytosol_0. (S)-Hydroxyhexanoyl-CoA:NAD+ oxidoreductase (EC 1.1.1.211, 1.1.1.35), encoded by (HMPREF0010_01929 or HMPREF0010_01025 or HMPREF0010_02769 or HMPREF0010_01161) and HMPREF0010_02769.
- Acetyl-CoA + Decanoyl-CoA <=> CoA + 3-Oxododecanoyl-CoA in the cytosol_0. Decanoyl-CoA:acetyl-CoA C-acyltransferase (EC 2.3.1.16), encoded by HMPREF0010_01930 or HMPREF0010_02770 or HMPREF0010_02780 or HMPREF0010_00646 or HMPREF0010_00287.
- NAD + (S)-3-Hydroxydodecanoyl-CoA <=> NADH + H+ + 3-Oxododecanoyl-CoA in the cytosol_0. (S)-3-Hydroxydodecanoyl-CoA:NAD+ oxidoreductase (EC 1.1.1.211, 1.1.1.35), encoded by (HMPREF0010_01929 or HMPREF0010_01025 or HMPREF0010_02769 or HMPREF0010_01161) and HMPREF0010_02769.
- 2 Acetyl-CoA <=> CoA + Acetoacetyl-CoA in the cytosol_0. Acetyl-CoA:acetyl-CoA C-acetyltransferase (EC 2.3.1.9), encoded by HMPREF0010_01930 or HMPREF0010_02770 or HMPREF0010_02780 or HMPREF0010_00646 or HMPREF0010_00287 or HMPREF0010_01930 or HMPREF0010_02770 or HMPREF0010_02780 or HMPREF0010_01026 or HMPREF0010_00646 or HMPREF0010_00287 or HMPREF0010_00481 or HMPREF0010_00441.